pipamperone
Type: chemical
Organism: Homo sapiens
Identifier: CHEBI:78549

Targets:
- pipamperone (chemical) down-regulates the activity of HRH1 by chemical inhibition. PMID 8935801
- pipamperone (chemical) down-regulates the activity of HTR1A by chemical inhibition. PMID 8935801
- pipamperone (chemical) down-regulates the activity of HTR1B by chemical inhibition. PMID 8935801
- pipamperone (chemical) down-regulates the activity of HTR1D by chemical inhibition. PMID 8935801
- pipamperone (chemical) down-regulates the activity of HTR2A by chemical inhibition. PMID 8935801